Ephrin B reverse signaling
Signed pathway graph from NCI-PID. Organism: Homo sapiens.
Genes (14): CXCR4, DNM1, EFNB1, EFNB2, EPHB4, MAP2K4, MAP3K7, MAPK8, NCK2, PAK1, PTPN13, RAC1, RGS3, TIAM1

- Ephrin B2/EPHB1-2 is a complex of cell-cell signaling, EPHB1-2, EFNB2
- Src Family Kinases is released or formed from Ephrin B1/EPHB1-2/Src Family Kinases
- Src Family Kinases activates or gives rise to (+) Src Family Kinases-active
- GTP activates or gives rise to (+) GDP; PAK1
- RAC1/GDP activates or gives rise to (+) GDP; PAK1
- CXCR4 promotes (+) chemotaxis (process)
- DNM1 activates or gives rise to (+) EFNB1
- Ephrin B2/EPHB4 is a complex of cell-cell signaling, EPHB4, EFNB2
- Ephrin B2/EPHB4 promotes (+) endothelial cell migration (process); endothelial cell proliferation (process)
- Fibrinogen complex promotes (+) cell adhesion (process)
- alphaIIb/beta3 Integrin promotes (+) cell adhesion (process)
- platelet activation promotes (+) cell adhesion (process)
- Ephrin B1/EPHB1-2 is a complex of cell-cell signaling, PTPN13, EPHB1-2, EFNB1, Ephrin B1/EPHB1-2/Src Family Kinases
- Ephrin B1/EPHB1-2 activates or gives rise to (+) Src Family Kinases-active; PI3K; MAP3K7; Ephrin B1/EPHB1-2
- Ephrin B1/EPHB1-2 promotes (+) angiogenesis (process); endothelial cell migration (process)
- MAP3K7 activates or gives rise to (+) MAP2K4
- MAP2K4 activates or gives rise to (+) MAPK8
- PI3K promotes (+) cell adhesion (process)
- Ephrin B1/EPHB1-2/RGS3 is a complex of RGS3, Ephrin B1/EPHB1-2
- Ephrin B1/EPHB1-2/RGS3 suppresses (-) chemotaxis (process)
- Ephrin B1/EPHB1-2/Tiam1 is a complex of TIAM1, Ephrin B1/EPHB1-2
- Ephrin B1/EPHB1-2/Tiam1 activates or gives rise to (+) PAK1
- PAK1 promotes (+) neuron projection morphogenesis (process)
- Ephrin B1/EPHB1-2/NCK2 is a complex of NCK2, Ephrin B1/EPHB1-2
- Ephrin B1/EPHB1-2/NCK2 suppresses (-) regulation of stress fiber formation (process); regulation of focal adhesion formation (process)
- Src Family Kinases-active activates or gives rise to (+) Ephrin B1/EPHB1-2